A biochemical reaction

## Equation
(4R)-4,2'-Dihydroxyisoflavan + NADP+ <=> (3R)-2'-Hydroxyisoflavanone + NADPH + H+

## Compounds
NADPH (C00005, C21H30N7O17P3)
NADP+ (C00006, C21H29N7O17P3)
H+ (C00080, H)
(4R)-4,2'-Dihydroxyisoflavan (C21738, C15H14O3)
(3R)-2'-Hydroxyisoflavanone (C21739, C15H12O3)

## Substrate-product pairs
(4R)-4,2'-Dihydroxyisoflavan / (3R)-2'-Hydroxyisoflavanone (RC00235)

This reaction is (3R)-2'-hydroxyisoflavanone:NADP+ 4-oxidoreductase.
KEGG reaction R11877

## Enzymes
(3R)-2'-hydroxyisoflavanone reductase (EC 1.1.1.348)

## Cross-references
RHEA: 56287
